Characterised fungal biosynthetic genes: elsinochromes (FunBGCs)

Organism: Elsinoe fawcettii

Genes, in cluster order
- PRF1 (ABZ01833.1): prefoldin PRF1

References: PMID 18957608